[amino-group carrier protein]-C-terminal-gamma-(L-glutamyl)-L-glutamate (cpd42436) in ModelSEED biochemistry

Formed in:
- ATP + L-Glutamate + [amino-group carrier protein]-C-terminal-L-glutamate <=> ADP + Phosphate + H+ + [amino-group carrier protein]-C-terminal-gamma-(L-glutamyl)-L-glutamate (rxn53339)
Consumed in:
- ATP + [amino-group carrier protein]-C-terminal-gamma-(L-glutamyl)-L-glutamate <=> ADP + [amino-group carrier protein]-C-terminal-gamma-(5-phospho-L-glutamyl)-L-glutamate (rxn53341)